Possible Homo sapiens genes, matched automatically to the figure's text: CD80, PDCD1, RPL17, TRBV20OR9-2, TRA, TRB, TRD, TRG, CD274

Caption: Mechanism of action of PD-1 and PD-L1 in melanoma, a Schematic diagram of the process of melanoma proliferation, infiltration and migration from the primary site. This process is closely related to the tumor microenvironment. b Schematic diagram of the mechanism of action of the PD-1: PD-L1 signaling pathway in melanoma. The binding of PD-1 and PD-L1 can block the proliferation and activation of T cells, and the interaction between PD-L1 expressed by melanoma and PD-1 receptors in neighboring melanoma can promote their proliferation and migration
Paper: Gut microbiota affects PD-L1 therapy and its mechanism in melanoma. Shiqi Liu, et al. Cancer Immunol Immunother. 2025 May;74(5). PMC11992302, F1
Pathway figure: Action of PD-1 and PD-L1 in melanoma, a Schematic diagram of the process of melanoma proliferation, infiltration and migration from the primary site
